Receptor: Gpr18
Organism: Mus musculus
Protein name: N-arachidonyl glycine receptor

Ligands in cell-cell communication lists:
1. Agt (Angiotensinogen): listed by NicheNet v1; predicted
2. Apln (Apelin): listed by NicheNet v1; predicted
3. Ccl19 (C-C motif chemokine 19): listed by NicheNet v1; predicted
4. Ccl20 (C-C motif chemokine 20): listed by NicheNet v1; predicted
5. Ccl21a (C-C motif chemokine 21a): listed by NicheNet v1; predicted
6. Ccl25 (C-C motif chemokine 25): listed by NicheNet v1; predicted
7. Ccl28 (C-C motif chemokine 28): listed by NicheNet v1; predicted
8. Ccl5 (C-C motif chemokine 5): listed by NicheNet v1; predicted
9. Cort (Cortistatin): listed by NicheNet v1; predicted
10. Cxcl1 (Growth-regulated alpha protein): listed by NicheNet v1; predicted
11. Cxcl10 (C-X-C motif chemokine 10): listed by NicheNet v1; predicted
12. Cxcl11 (C-X-C motif chemokine 11): listed by NicheNet v1; predicted
13. Cxcl12 (Stromal cell-derived factor 1): listed by NicheNet v1; predicted
14. Cxcl13 (C-X-C motif chemokine 13): listed by NicheNet v1; predicted
15. Cxcl16 (C-X-C motif chemokine 16): listed by NicheNet v1; predicted
16. Cxcl2 (C-X-C motif chemokine 2): listed by NicheNet v1; predicted
17. Cxcl5 (C-X-C motif chemokine 5): listed by NicheNet v1; predicted
18. Cxcl9 (C-X-C motif chemokine 9): listed by NicheNet v1; predicted
19. Gal (Galanin peptides): listed by NicheNet v1; predicted
20. Gm13306: listed by NicheNet v1; predicted
21. Hc: listed by NicheNet v1; predicted
22. Insl5 (Insulin-like peptide INSL5): listed by NicheNet v1; predicted
23. Npy (Pro-neuropeptide Y): listed by NicheNet v1; predicted
24. Pdyn (Proenkephalin-B): listed by NicheNet v1; predicted
25. Penk (Proenkephalin-A): listed by NicheNet v1; predicted
26. Pf4 (Platelet factor 4): listed by NicheNet v1; predicted
27. Pmch (Pro-MCH): listed by NicheNet v1; predicted
28. Pnoc (Prepronociceptin): listed by NicheNet v1; predicted
29. Pomc (Pro-opiomelanocortin): listed by NicheNet v1; predicted
30. Ppbp: listed by NicheNet v1; predicted
31. Ppy (Pancreatic polypeptide prohormone): listed by NicheNet v1; predicted
32. Pyy (Peptide YY): listed by NicheNet v1; predicted
33. Rln3 (Relaxin-3): listed by NicheNet v1; predicted
34. Saa1 (Serum amyloid A-1 protein): listed by NicheNet v1; predicted
35. Sst (Somatostatin): listed by NicheNet v1; predicted